A compound

Properties
  Formula: C24H14
  Exact mass: 302.1096
  Mol weight: 302.368

Name of this compound: Dibenzo[a,e]pyrene
KEGG compound C19393
Also called: Naphtho[1,2,3,4-def]chrysene

Cross-references
  CAS: 192-65-4
  PubChem: 124490065
  ChEBI: 82442
